Pathway: L-valine biosynthesis
Organism: Methanosarcina mazei (strain ATCC BAA-159 / DSM 3647 / Goe1 / Go1 / JCM 11833 / OCM 88) (Methanosarcina frisia)

Class: Amino-acid biosynthesis

Sub-pathway: L-valine from pyruvate
Step 2 of 4: Ketol-acid reductoisomerase (NADP(+)), gene ilvC (MM_0668), UniProt Q8PZ26, EC 1.1.1.86
  (2R)-2,3-dihydroxy-3-methylbutanoate + NADP(+) = (2S)-2-acetolactate + NADPH + H(+) [RHEA:22068]
  (2R,3R)-2,3-dihydroxy-3-methylpentanoate + NADP(+) = (S)-2-ethyl-2-hydroxy-3-oxobutanoate + NADPH + H(+) [RHEA:13493]
  Cofactors: Mg(2+)
  Function: Involved in the biosynthesis of branched-chain amino acids (BCAA). Catalyzes an alkyl-migration followed by a ketol-acid reduction of (S)-2-acetolactate (S2AL) to yield (R)-2,3-dihydroxy-isovalerate. In the isomerase reaction, S2AL is rearranged via a Mg-dependent methyl migration to produce 3-hydroxy-3-methyl-2-ketobutyrate (HMKB). In the reductase reaction, this 2-ketoacid undergoes a metal-dependent reduction by NADPH to yield (R)-2,3-dihydroxy-isovalerate.
  Evidence for the pathway: by sequence model
Step 3 of 4: Dihydroxy-acid dehydratase, gene ilvD (MM_0259), UniProt Q8Q078, EC 4.2.1.9
  (2R)-2,3-dihydroxy-3-methylbutanoate => 3-methyl-2-oxobutanoate + H2O [RHEA:24809]
  (2R,3R)-2,3-dihydroxy-3-methylpentanoate => (S)-3-methyl-2-oxopentanoate + H2O [RHEA:27694]
  Cofactors: [2Fe-2S] cluster, Mg(2+)
  Evidence for the pathway: by sequence model
